# EnvY regulon

Organism: Escherichia coli K-12 MG1655
Source: RegulonDB 14.5
Regulator type: transcription factor
Targets: 2 genes (2 activated, 0 repressed, 0 both)
Site symmetry: inverted-repeat

EnvY is a DNA-binding transcriptional regulator that participates in the control of several genes that encode cellular envelope proteins at low temperatures and during stationary phase. This protein is an envelope protein that contains a putative membrane-spanning region, and as for the members of the family of transcriptional regulators (AraC/XylS) that it pertains to it also contains a helix-turn-helix motif for DNA binding in the C-terminal region. The transcriptional regulators of E. coli that show higher similarity to EnvR are AppY and AdiY. The latter, like EnvY, also has a putative transmembrane region. No research has been done to determine the DNA-binding sites for EnvY. The regulation of envY has not been described yet, but a region of dyad symmetry has been found upstream of this gene EnvY: "envelope polypeptide".

Regulated transcription units and genes:
- ompF (promoter ompFp2, sigma38): ompF, outer membrane porin F
    activator; weak evidence (inferred from mutant phenotype). PMID 6317653
- ompC (promoter ompCp1, sigma70): ompC, outer membrane porin C
    activator; weak evidence (inferred from mutant phenotype). PMID 6317653, 8729576
- ompF (promoter ompFp, sigma70): ompF, outer membrane porin F
    activator; weak evidence (inferred from mutant phenotype). PMID 6317653

Encoded by: envY
Also called: EnvY; envelope protein; thermoregulation of porin biosynthesis
Active forms: EnvY
